Regulon: L10_leader regulon
Species: Haemophilus influenzae Rd KW20
Database: RegPrecise 3
Biological process: Ribosome biogenesis
Regulator family: RF00557
Regulog: L10_leader - Pasteurellales
Regulator type: RNA regulatory element
Size: 2 genes in 1 operons
Method: comparative genomics reconstruction; positions are relative to the first gene's start codon

Regulated operons:
- rplJ-rplL. Element: GACCTATTCAAGCCC... at -169 (score 21.1). Genes: rplJ (HI0640): LSU ribosomal protein L10p (P0); rplL (HI0641): LSU ribosomal protein L7/L12 (P1/P2).
